Regulon: XylR regulon
Organism: Rhizobium sp. NGR234
Source: RegPrecise 3
Regulator type: Transcription factor
Regulation mode: repressor
Size: 3 genes in 1 operons
Method: comparative genomics reconstruction; positions are relative to the first gene's start codon
Biological process: Xylose utilization
Effector: Xylose
Regulator family: LacI
Regulator locus tag: NGR_c29500
Regulog: XylR - Rhizobiales

Regulated operons:
Operon xylR-xylB-xylA
  Site: TTTGATTTACGTACATCAAA at -53 (score 6.6)
  xylR (NGR_c29500): Transcriptional regulator for xylose utilization, LacI family
  xylB (NGR_c29490): Xylulose kinase (EC 2.7.1.17)
  xylA (NGR_c29480): Xylose isomerase (EC 5.3.1.5)
